YOP1 (SGD:S000006232)
Organism: Saccharomyces cerevisiae S288C
Type: Gene Ontology causal activity model

Annotated activities:
- YOP1 acts in endoplasmic reticulum organization [genetic interaction: PMID 19665976]
- YOP1 acts in vesicle-mediated transport [mutant phenotype: PMID 11278413]
- YOP1 acts in ER-dependent peroxisome organization [genetic interaction: PMID 27129769]
- YOP1 acts in nuclear pore complex assembly [genetic interaction: PMID 19273614]
- YOP1 acts in response to endoplasmic reticulum stress [genetic interaction: PMID 27117666]
- YOP1 acts in endoplasmic reticulum tubular network organization [genetic interaction: PMID 16469703]
- YOP1 acts in endoplasmic reticulum inheritance [genetic interaction: PMID 27117666]
- YOP1 has protein binding; input YIP1 [physical interaction: PMID 11278413]
Other statements:
- YOP1 (located in cell periphery) [high throughput direct assay: PMID 26928762]
- YOP1 (located in cellular bud tip) [high throughput direct assay: PMID 22842922]
- YOP1 (located in cellular bud) [high throughput direct assay: PMID 26928762]
- YOP1 (located in endoplasmic reticulum tubular network) [direct assay: PMID 16469703]
- YOP1 (located in endoplasmic reticulum) [high throughput direct assay: PMID 26928762]
- YOP1 (located in membrane) [direct assay: PMID 11278413]